MNXR194504: reaction in the MetaNetX namespace

Reaction: 2 oxidized [2Fe-2S]-[ferredoxin] (MNXM1089881) + 1-methyl-3-phenylurea (MNXM1120446) + formaldehyde (MNXM1364673) + H2O (WATER) = 2 reduced [2Fe-2S]-[ferredoxin] (MNXM1089882) + fenuron (MNXM53262) + O2 (MNXM735438)
Not balanced or not checked.
Compounds:
- oxidized [2Fe-2S]-[ferredoxin] (MNXM1089881; rheaG:10000)
- 1-methyl-3-phenylurea (MNXM1120446; chebi:157705), C8H10N2O, charge 0, SMILES CNC(=O)NC1=CC=CC=C1
- formaldehyde (MNXM1364673; chebi:16842), CH2O, charge 0, SMILES [H]C([H])=O
- H2O (WATER; mnx:WATER), H2O, charge 0, SMILES [H]O[H]
- reduced [2Fe-2S]-[ferredoxin] (MNXM1089882; rheaG:10001)
- fenuron (MNXM53262; chebi:5013), C9H12N2O, charge 0, SMILES CN(C)C(=O)NC1=CC=CC=C1
- O2 (MNXM735438; chebi:15379), O2, charge 0, SMILES O=O

The same reaction in each source database:
- Rhea 65796: fenuron + 2 reduced [2Fe-2S]-[ferredoxin] + O2 + 2 H(+) = 1-methyl-3-phenylurea + formaldehyde + 2 oxidized [2Fe-2S]-[ferredoxin] + H2O
